Pathway figure: Watch what you (self-) eat: Autophagic mechanisms that modulate metabolism
Paper: Watch what you (self-) eat: Autophagic mechanisms that modulate metabolism. Vikramjit Lahiri, et al. Cell Metab. ;29(4):803-826. PMC6450419, Figure 4:
Automatic matches of the figure's words to Homo sapiens gene names (unchecked): NUFIP1, HERC2, NCOA4, PRKN, PINK1, OPTN, SQSTM1

Caption: Selective autophagy removes dysfunctional/superfluous organelles downstream of metabolic cues. It also provides a source of raw material for several metabolic processes and pathways. Selective autophagy involves the sequestration of specific cargo by a LIR-containing receptor that links the cargo with LC3-II (see text for details). An example in (A) shows the selective targeting of ribosomes to the mitochondria by the ribophagy receptor NUFIP1. Designated receptors have not yet been identified for all types of selective autophagy. Selective uptake of lipid droplets (B) may simply occur by the formation and expansion of the phagophore on the surface of the droplet. (C) Ferritinophagy allows the iron-dependent regulation of Ferritin degradation. NCOA4 is the receptor that targets the iron-storing protein Ferritin to LC3-II. Under conditions of ironsufficiency, NCOA4 is ubiquitinated by HERC2 via an iron-dependent interaction, leading to NCOA4 degradation. When the cellular levels of free iron decline, this interaction is weakened allowing NCOA4 to target Ferritin to the phagophore. The degradation of Ferritin releases free iron. (D) Healthy mitochondria are the principal source of cellular ATP and regulate multiple metabolic circuits. Damaged mitochondria, that are detrimental, are removed by mitophagy. In the PINK1-PRKN dependent pathway of mitophagy, the kinase PINK1 which is imported and cleaved in healthy mitochondria, and subsequently targeted for cytosolic degradation, is stabilized on the OMM (outer mitochondrial membrane). PINK1 phosphorylates ubiquitin and the E3 ubiquitin ligase PRKN promoting large-scale ubiquitination of mitochondrial OMM proteins. Ubiquitinated proteins are recognized by ubiquitin-binding autophagy adaptors such as OPTN and SQSTM1 which also bind LC3-II, promoting mitochondrial degradation (refer to text for details). Mitophagy may also be orchestrated by OMM/IMM (inner mitochondrial membrane) proteins that directly bind LC3-II and function as mitophagy receptors (refer to text and for details).
